MNXR172182: 3',5'-nucleoside bisphosphate phosphatase

Reaction: Cytidine bisphosphate + H2O = CMP + phosphate
Not balanced or not checked.
Compounds:
- Cytidine bisphosphate (MNXM1099661; sabiorkM:30084)
- H2O (WATER; mnx:WATER), H2O, charge 0, SMILES [H]O[H]
- CMP (MNXM1103302; chebi:60377), C9H12N3O8P, charge -2, SMILES NC1=NC(=O)N([C@@H]2O[C@H](COP(=O)([O-])[O-])[C@@H](O)[C@H]2O)C=C1
- phosphate (MNXM9; chebi:43474), HO4P, charge -2, SMILES [H]OP(=O)([O-])[O-]
EC numbers: 3.1.3.97 (3',5'-nucleoside bisphosphate phosphatase)

The same reaction in each source database:
- SABIO-RK 14293: H2O + Cytidine bisphosphate = Phosphate + CMP
